Ligand: sergolexole
Type: synthetic organic

Targets:
1. 5-HT2A receptor [HTR2A] (antagonist; pKi 7.7; human; PMID 8114677)
2. 5-HT2A receptor [Htr2a] (antagonist; pKi 8.4; rat; PMID 8114677)